Organism: Corynebacteriaceae
Source: RegPrecise 3
Regulator type: RNA regulatory element
Genomes: Corynebacterium efficiens YS-314 (1 genes); Corynebacterium glutamicum ATCC 13032 (1 genes); Corynebacterium diphtheriae NCTC 13129 (1 genes); Corynebacterium jeikeium K411 (1 genes); Corynebacterium urealyticum DSM 7109 (1 genes); Corynebacterium aurimucosum ATCC 700975 (1 genes); Corynebacterium amycolatum SK46 (1 genes); Corynebacterium kroppenstedtii DSM 44385 (1 genes)

Regulated gene orthologs, most conserved first:
- ileS (Isoleucyl-tRNA synthetase (EC 6.1.1.5)): 8 of 8 genomes (CE2043, cg2359, DIP1589, jk0760, cur_1195, cauri_1656, CORAM0001_1097, ckrop_0758)

Regulog: T-box(Ile) - Corynebacteriaceae
Biological process: Amino acid metabolism
Effector: Ile-tRNA
Regulator family: RF00230
